An enzyme

Reaction:
* CMP-N-acetylneuraminate + beta-D-galactosyl-(1->4)-beta-D-glucosyl-(1<->1)-ceramide = CMP + alpha-N-acetylneuraminyl-(2->3)-beta-D-galactosyl-(1->4)-beta-D-glucosyl-(1<->1)-ceramide

Reactions in KEGG:
* CMP-N-acetylneuraminate + GA2 <=> CMP + N-Acetyl-D-galactosaminyl-(N-acetylneuraminyl)-D-galactosyl-D-glucosylceramide (R04630)
* CMP-N-acetylneuraminate + GA1 <=> CMP + D-Galactosyl-N-acetyl-D-galactosaminyl-(N-acetylneuraminyl)-D-galactosyl-D-glucosylceramide (R04647)
* CMP-N-acetylneuraminate + Asialo-GM1 <=> CMP + GM1 (R06003)
* CMP-N-acetylneuraminate + GA2 <=> CMP + GM2 (R06007)
* CMP-N-acetylneuraminate + Lactosylceramide <=> CMP + GM3 (R03488)
* CMP-N-acetylneuraminate + Lactosylceramide <=> CMP + GM3 (R05937)

Substrates:
* CMP-N-acetylneuraminate; beta-D-galactosyl-(1->4)-beta-D-glucosyl-(1<->1)-ceramide

Products:
* CMP; alpha-N-acetylneuraminyl-(2->3)-beta-D-galactosyl-(1->4)-beta-D-glucosyl-(1<->1)-ceramide

Pathways:
* Glycosphingolipid biosynthesis - ganglio series (map00604)
* Metabolic pathways (map01100)

Name of this enzyme: lactosylceramide alpha-2,3-sialyltransferase
EC 2.4.3.9
Class: Transferases > Glycosyltransferases > Sialyltransferases
Systematic name: CMP-N-acetylneuraminate:beta-D-galactosyl-(1->4)-beta-D-glucosyl-(1<->1)-ceramide alpha-(2->3)-N-acetylneuraminyltransferase
Also called: cytidine monophosphoacetylneuraminate-lactosylceramide alpha2,3- sialyltransferase; CMP-acetylneuraminate-lactosylceramide-sialyltransferase; CMP-acetylneuraminic acid:lactosylceramide sialyltransferase; CMP-sialic acid:lactosylceramide-sialyltransferase; cytidine monophosphoacetylneuraminate-lactosylceramide sialyltransferase; ganglioside GM3 synthetase; GM3 synthase; GM3 synthetase; SAT 1; CMP-N-acetylneuraminate:lactosylceramide alpha-2,3-N-acetylneuraminyltransferase; CMP-N-acetylneuraminate:beta-D-galactosyl-(1->4)-beta-D-glucosyl(1<->1)ceramide alpha-(2->3)-N-acetylneuraminyltransferase

Comment:
* Lactose cannot act as acceptor.

Orthologs:
* lactosylceramide alpha-2,3-sialyltransferase (sialyltransferase 9) (ST3GAL5, K03370): human ST3GAL5

History:
* EC 2.4.3.9 created 1984 as EC 2.4.99.9, modified 1986, transferred 2022 to EC 2.4.3.9

References:
* Basu S et al. Enzymatic synthesis of glucocerebroside by a glucosyltransferase from embryonic chicken brain. J Biol Chem 248:1388-94 (1973) PMID:4631392
* Fishman PH et al. Butyrate-induced glycolipid biosynthesis in HeLa cells: properties of the induced sialyltransferase. Arch Biochem Biophys 172:618-26 (1976) PMID:4022
* Higashi H et al. Biosynthesis in vitro of disialosylneolactotetraosylceramide by a solubilized sialyltransferase from embryonic chicken brain. J Biol Chem 260:824-8 (1985) PMID:3838172
